Pathway: thiamine diphosphate biosynthesis
Organism: Synechocystis sp. (strain ATCC 27184 / PCC 6803 / Kazusa)

Class: Cofactor biosynthesis

Member: Phosphomethylpyrimidine synthase, gene thiC (slr0118), UniProt Q55894, EC 4.1.99.17
  5-amino-1-(5-phospho-beta-D-ribosyl)imidazole + S-adenosyl-L-methionine = 4-amino-2-methyl-5-(phosphooxymethyl)pyrimidine + CO + 5'-deoxyadenosine + formate + L-methionine + 3 H(+) [RHEA:24840]
  Cofactors: [4Fe-4S] cluster
  Function: Catalyzes the synthesis of the hydroxymethylpyrimidine phosphate (HMP-P) moiety of thiamine from aminoimidazole ribotide (AIR) in a radical S-adenosyl-L-methionine (SAM)-dependent reaction.
  Evidence for the pathway: by sequence model
Member: Bifunctional protein ThiO/ThiG, gene thiO/thiG (slr0633), UniProt Q55710, EC 1.4.3.19, 2.8.1.10
  glycine + O2 + H2O = glyoxylate + H2O2 + NH4(+) [RHEA:11532]
  [ThiS sulfur-carrier protein]-C-terminal-Gly-aminoethanethioate + 2-iminoacetate + 1-deoxy-D-xylulose 5-phosphate = [ThiS sulfur-carrier protein]-C-terminal Gly-Gly + 2-[(2R,5Z)-2-carboxy-4-methylthiazol-5(2H)-ylidene]ethyl phosphate + 2 H2O + H(+) [RHEA:26297]
  Cofactors: FAD
  Location: Cytoplasm
  Function: Catalyzes the FAD-dependent oxidative deamination of glycine. Is essential for thiamine biosynthesis since the oxidation of glycine catalyzed by ThiO generates the glycine imine intermediate (dehydroglycine) required for the biosynthesis of the thiazole ring of thiamine pyrophosphate.
  Function: Catalyzes the rearrangement of 1-deoxy-D-xylulose 5-phosphate (DXP) to produce the thiazole phosphate moiety of thiamine. Sulfur is provided by the thiocarboxylate moiety of the carrier protein ThiS. In vitro, sulfur can be provided by H(2)S.

Sub-pathway: thiamine phosphate from 4-amino-2-methyl-5-diphosphomethylpyrimidine and 4-methyl-5-(2-phosphoethyl)-thiazole
Step 1 of 1: Thiamine-phosphate synthase, gene thiE (sll0635), UniProt P72965, EC 2.5.1.3
  2-[(2R,5Z)-2-carboxy-4-methylthiazol-5(2H)-ylidene]ethyl phosphate + 4-amino-2-methyl-5-(diphosphooxymethyl)pyrimidine + 2 H(+) = thiamine phosphate + CO2 + diphosphate [RHEA:47844]
  2-(2-carboxy-4-methylthiazol-5-yl)ethyl phosphate + 4-amino-2-methyl-5-(diphosphooxymethyl)pyrimidine + 2 H(+) = thiamine phosphate + CO2 + diphosphate [RHEA:47848]
  4-methyl-5-(2-phosphooxyethyl)-thiazole + 4-amino-2-methyl-5-(diphosphooxymethyl)pyrimidine + H(+) = thiamine phosphate + diphosphate [RHEA:22328]
  Cofactors: Mg(2+)
  Function: Condenses 4-methyl-5-(beta-hydroxyethyl)thiazole monophosphate (THZ-P) and 2-methyl-4-amino-5-hydroxymethyl pyrimidine pyrophosphate (HMP-PP) to form thiamine monophosphate (TMP).
  Evidence for the pathway: by sequence model
